D-mannose degradation II

Organism: Homo sapiens
Source: HumanCyc (gene list; steps from MetaCyc)

Identifier: PWY3O-1743
Synonyms: manoscat
Pathway class: D-Mannose-Degradation
Linked pathways: β-D-fructofuranose 6-phosphate -> glycolysis
Expected taxonomic range: Eukaryota; Bacteria; Archaea

Reaction steps:
1. D-mannopyranose + ATP => D-mannopyranose 6-phosphate + ADP + H+ (EC 2.7.1.7; MANNKIN-RXN)
2. α-D-mannose-6-phosphate <=> D-fructose 6-phosphate (EC 5.3.1.8; MANNPISOM-RXN)
   enzyme: Mannose-6-phosphate isomerase, encoded by MPI

Genes (2): MPI, HK1
